MNXR146225: raffinose fructohydrolase

Reaction: melibiose + D-fructose = raffinose + H2O
Mass and charge balanced.
Compounds:
- melibiose (MNXM1103965; chebi:28053), C12H22O11, charge 0, SMILES OC[C@H]1O[C@H](OC[C@H]2OC(O)[C@H](O)[C@@H](O)[C@@H]2O)[C@H](O)[C@@H](O)[C@H]1O
- D-fructose (MNXM1363862; chebi:37721), C6H12O6, charge 0, SMILES OC[C@H]1OC(O)(CO)[C@@H](O)[C@@H]1O
- raffinose (MNXM1108339; chebi:16634), C18H32O16, charge 0, SMILES OC[C@H]1O[C@H](OC[C@H]2O[C@H](O[C@]3(CO)O[C@H](CO)[C@@H](O)[C@@H]3O)[C@H](O)[C@@H](O)[C@@H]2O)[C@H](O)[C@@H](O)[C@H]1O
- H2O (WATER; mnx:WATER), H2O, charge 0, SMILES [H]O[H]
EC numbers: 3.2.1.26 (beta-fructofuranosidase)

The same reaction in each source database:
- KEGG R02410 (raffinose fructohydrolase): Raffinose + H2O <=> Melibiose + D-Fructose
- KEGG R06100: Raffinose + H2O <=> Melibiose + D-Fructose
- ModelSEED rxn01737 (Raffinose fructohydrolase; R02410; invertase,; raffinose hydrolyzing enzyme): H2O + Melitose = D-Fructose + Melibiose
- ModelSEED rxn31954 (Raffinose fructohydrolase; invertase,; raffinose hydrolyzing enzyme; rxn711_v): H2O + Melitose = D-Fructose + Melibiose
